TRNA-queuosine biosynthesis in Rickettsia canadensis (strain McKiel)

Class: tRNA modification

Member: S-adenosylmethionine:tRNA ribosyltransferase-isomerase, gene queA (A1E_01220), UniProt A8EXV6, EC 2.4.99.17
  7-aminomethyl-7-carbaguanosine(34) in tRNA + S-adenosyl-L-methionine = epoxyqueuosine(34) in tRNA + adenine + L-methionine + 2 H(+) [RHEA:32155]
  Location: Cytoplasm
  Evidence for the pathway: by sequence model
Member: NADPH-dependent 7-cyano-7-deazaguanine reductase, gene queF (A1E_00345), UniProt A8EXD9, EC 1.7.1.13
  7-aminomethyl-7-carbaguanine + 2 NADP(+) = 7-cyano-7-carbaguanine + 2 NADPH + 3 H(+) [RHEA:13409]
  Location: Cytoplasm
  Function: Catalyzes the NADPH-dependent reduction of 7-cyano-7-deazaguanine (preQ0) to 7-aminomethyl-7-deazaguanine (preQ1).
  Evidence for the pathway: by sequence model
Member: Queuine tRNA-ribosyltransferase, gene tgt (A1E_04725), UniProt A8EZT7, EC 2.4.2.29
  7-aminomethyl-7-carbaguanine + guanosine(34) in tRNA = 7-aminomethyl-7-carbaguanosine(34) in tRNA + guanine [RHEA:24104]
  Cofactors: Zn(2+)
  Evidence for the pathway: by sequence model
